# (LAra)1 (LRha)2 (Xyl)1
KEGG glycan G08804

Properties:
* Mass: 574.5
* Composition: (LAra)1 (LRha)2 (Xyl)1

Cross-references:
* CCSD
* GlyTouCan: G26166ZV
* JCGGDB: JCGG-STR027220
